# DNA polymerase zeta catalytic subunit (gene REV3L, UniProt O60673, HMDBP00959, locus 6q21); also called Protein reversionless 3-like, REV3-like, hREV3

Organism: Homo sapiens
Type: enzyme
EC: 2.7.7.7
Location: Nucleus (Potential)
General function: Involved in nucleotide binding
Specific function: Interacts with MAD2L2 to form the error prone DNA polymerase zeta involved in translesion DNA synthesis.
Domains: DNA_pol_B (PF00136), DNA_pol_B_exo (PF03104)

## Reactions
Deoxynucleoside triphosphate + DNA(n) = Pyrophosphate + DNA(n + 1) (experimental data)

## Pathways
Fanconi anemia pathway (map03460)

## Associated metabolites
Pyrophosphate; dCTP; Thymidine 5'-triphosphate; dGTP; Deoxyadenosine triphosphate; Phosphate

## Gene Ontology
Biological process: DNA-dependent DNA replication; translesion synthesis
Cellular component: chromosome; nucleus; zeta DNA polymerase complex
Function: nucleotide binding; binding; catalytic activity; transferase activity; transferase activity, transferring phosphorus-containing groups; nucleic acid binding; dna-directed dna polymerase activity; dna polymerase activity; dna binding; nucleotidyltransferase activity
Molecular function: metal ion binding; DNA binding; 4 iron, 4 sulfur cluster binding; DNA-directed DNA polymerase activity; nucleotide binding
Process: macromolecule metabolic process; cellular macromolecule metabolic process; dna metabolic process; nucleobase, nucleoside, nucleotide and nucleic acid metabolic process; cellular nitrogen compound metabolic process; nitrogen compound metabolic process; metabolic process; dna replication

## References
PMID 14574404, PMID 19690332, PMID 17081983, PMID 16094384, PMID 9618506, PMID 10102035, PMID 9925914, PMID 10660610